Relations of Homo sapiens SEC24C in Comparative Toxicogenomics Database, through Pathway Commons
Gene-to-gene relations here were derived automatically, often by joining two papers through a shared chemical. They need not mean that one gene acts on the other.

SEC24C has its expression controlled by FGF2 [PMID 37664457].
SEC24C has its state changed by OGA.
SEC24C is affected by 17beta-hydroxy-5alpha-androstan-3-one [PMID 29581250]; Lactic Acid [PMID 30851411]; Mercury [PMID 16823088]; N(alpha)-methyl-L-tryptophan [PMID 31054353]; acrolein [PMID 32699268]; aflatoxin B1 [PMID 27153756, 30157460]; alpha-pinene [PMID 32699268]; bisphenol A [PMID 29275510, 30816183, 31675489, 34186270, 37567409]; cadmium dichloride [PMID 24527689]; cisplatin [PMID 27594783]; cyclosporin A [PMID 25562108]; dicrotophos [PMID 28302478]; doxorubicin [PMID 29803840]; enzyme inhibitor [PMID 23301498]; ivermectin [PMID 32959892]; ozone [PMID 32699268]; paracetamol [PMID 21420995, 33387578]; sodium arsenite [PMID 33939924]; volatile organic compound [PMID 20823639, 32699268].
SEC24C is in a complex with CAPRIN1.